Reaction: 4'-demethylepipodophyllotoxin (MNXM151038) + Flavin (MNXM729101) + H2O (WATER) = (-)-4'-desmethyl-deoxypodophyllotoxin (MNXM37012) + Reduced flavin (MNXM728242) + O2 (MNXM735438)
Not balanced or not checked.
Compounds:
- 4'-demethylepipodophyllotoxin (MNXM151038; chebi:74422), C21H20O8, charge 0, SMILES COC1=CC([C@@H]2C3=C(C=C4OCOC4=C3)[C@@H](O)[C@H]3COC(=O)[C@H]23)=CC(OC)=C1O
- Flavin (MNXM729101; seedM:cpd11630), C12H9N4O2*, charge 0, SMILES [*]N1C2=CC(C)=C(C)C=C2N=C2C(=O)NC(=O)N=C21
- H2O (WATER; mnx:WATER), H2O, charge 0, SMILES [H]O[H]
- (-)-4'-desmethyl-deoxypodophyllotoxin (MNXM37012; chebi:1729), C21H20O7, charge 0, SMILES COC1=CC([C@@H]2C3=CC4=C(C=C3C[C@H]3COC(=O)[C@@H]32)OCO4)=CC(OC)=C1O
- Reduced flavin (MNXM728242; seedM:cpd21035), C12H11N4O2*, charge 0, SMILES [*]N1C2=CC(C)=C(C)C=C2NC2C(=O)NC(=O)N=C21
- O2 (MNXM735438; chebi:15379), O2, charge 0, SMILES O=O

The same reaction in each source database:
- ModelSEED: O2 + 4'-Demethyldeoxypodophyllotoxin + Reduced flavin = H2O + H+ + Flavin + (-)-4'-demethyl-epipodophyllotoxin

Names: (-)-4'-demethyl-deoxypodophyllotoxin 4-hydroxylase
EC numbers: 1.14.14.132 ((-)-4'-demethyl-deoxypodophyllotoxin 4-hydroxylase)
Source identifiers: ModelSEED rxn42819
MetaNetX MNXR184808
